Members of one enzyme class:

- ferroxidase. 4 Fe(2+) + O2 + 4 H(+) = 4 Fe(3+) + 2 H2O
- bacterial non-heme ferritin. 4 Fe(2+) + O2 + 6 H2O = 4 iron(III) oxide-hydroxide + 12 H(+)
- manganese oxidase. 2 Mn(2+) + O2 + 2 H2O = 2 MnO2 + 4 H(+)
- cuproxidase. 4 Cu(+) + O2 + 4 H(+) = 4 Cu(2+) + 2 H2O

These make up enzyme class EC 1.16.3.-: Oxidoreductases > Oxidizing metal ions > With oxygen as acceptor.
